Biotransformation rule bt0323: 3-Hydroxy-3-isohexenylglutaconyl-CoA -> 7-Methyl-3-oxo-6-octenoyl-CoA + Acetate (EAWAG-BBD)

Aerobic Likelihood: Neutral
EAWAG-BBD Reaction(s):
- 3-Hydroxy-3-isohexeneylglutaryl-CoA (CC(C)=CCCC(O)(CC([O-])=O)CC(=O)SCCNC(=O)CCNC(=O)C(O)C(C)(C)COP(O)(=O)OP(O)(=O)OCC1OC(C(O)C1OP(O)(O)=O)n1cnc2c(N)ncnc12) => Acetate (CC([O-])=O) + 7-Methyl-3-oxo-6-octenoyl-CoA (CC(C)=CCCC(=O)CC(=O)SCCNC(=O)CCNC(=O)C(O)C(C)(C)COP(O)(=O)OP(O)(=O)OCC1OC(C(O)C1OP(O)(O)=O)n1cnc2c(N)ncnc12); catalysed by 3-hydroxy-3-isohexenyl-glutaryl-CoA acetate lyase (EC 4.1.99.-); reference: Hoschle B, Jendrossek D. Microbiology (2005) 151(Pt 7): 2277-83.
Comments:
CoA ligation to the terminal carboxyl group occurs prior to the elimination of acetate but is bypassed in this rule for simplification.
Similarities:
bt0427: 3-Hydroxy-3-alkylcarboxylate --> Acetate + Ketone
Enzymes whose known reactions match this rule in silico (enviLink): 3-hydroxy-3-isohexenylglutaryl-CoA lyase (EC 4.1.3.26); hydroxymethylglutaryl-CoA lyase (EC 4.1.3.4); 3-hydroxy-3-isohexenyl-glutaryl-CoA acetate lyase (EC 4.1.99.-).